Regulon: fis regulon
Organism: Escherichia coli K-12 MG1655
Source: CoryneRegNet 7
Regulator gene: b3261, DNA-binding transcriptional dual regulator Fis

Activated targets (62):
Operon starting at b2288
  - nuoI (b2281), NADH:quinone oxidoreductase subunit I: experimental (RegulonDB)
  - nuoM (b2277), NADH:quinone oxidoreductase subunit M: experimental (RegulonDB)
  - nuoK (b2279), NADH:quinone oxidoreductase subunit K: experimental (RegulonDB)
  - nuoG (b2283), NADH:quinone oxidoreductase subunit G: experimental (RegulonDB)
  - nuoH (b2282), NADH:quinone oxidoreductase subunit H: experimental (RegulonDB)
  - nuoA (b2288), NADH:quinone oxidoreductase subunit A: site AGGCGATTATTTGTG and TGGTTGAAAAATGAA and CAAAAACGCAGCAAC, experimental (RegulonDB)
  - nuoE (b2285), NADH:quinone oxidoreductase subunit E: experimental (RegulonDB)
  - nuoF (b2284), NADH:quinone oxidoreductase subunit F: experimental (RegulonDB)
  - nuoB (b2287), NADH:quinone oxidoreductase subunit B: experimental (RegulonDB)
  - nuoN (b2276), NADH:quinone oxidoreductase subunit N: experimental (RegulonDB)
  - nuoL (b2278), NADH:quinone oxidoreductase subunit L: experimental (RegulonDB)
  - nuoC (b2286), NADH:quinone oxidoreductase subunit CD: experimental (RegulonDB)
  - nuoJ (b2280), NADH:quinone oxidoreductase subunit J: experimental (RegulonDB)
Operon starting at b4381
  - deoA (b4382), thymidine phosphorylase: experimental (RegulonDB)
  - deoD (b4384), purine nucleoside phosphorylase: experimental (RegulonDB)
  - deoC (b4381), deoxyribose-phosphate aldolase: site GTGAATTATTTGAAC, experimental (RegulonDB)
  - deoB (b4383), phosphopentomutase: experimental (RegulonDB)
- trg (b1421), methyl-accepting chemotaxis protein Trg: site GTAAAAATGTGACGC and CCAGAATTTTTCGTC, experimental (RegulonDB)
Operon starting at b1530
  - marR (b1530), DNA-binding transcriptional repressor MarR: site GAACAAAACTTGAAC, experimental (RegulonDB)
  - marA (b1531), DNA-binding transcriptional dual regulator MarA: experimental (RegulonDB)
  - marB (b1532), multiple antibiotic resistance protein MarB: experimental (RegulonDB)
Operon starting at b3170
  - pnp (b3164), polynucleotide phosphorylase: experimental (RegulonDB)
  - truB (b3166), tRNA pseudouridine(55) synthase: experimental (RegulonDB)
  - rimP (b3170), ribosome maturation factor RimP: site ACGTAAAATCTGCAG, experimental (RegulonDB)
  - nusA (b3169), transcription termination/antitermination protein NusA: experimental (RegulonDB)
  - rpsO (b3165), 30S ribosomal subunit protein S15: experimental (RegulonDB)
  - rbfA (b3167), 30S ribosome binding factor: experimental (RegulonDB)
  - infB (b3168), translation initiation factor IF-2beta': experimental (RegulonDB)
Operon starting at b2241
  - glpC (b2243), anaerobic glycerol-3-phosphate dehydrogenase subunit C: experimental (RegulonDB)
  - glpB (b2242), anaerobic glycerol-3-phosphate dehydrogenase subunit B: experimental (RegulonDB)
  - glpA (b2241), anaerobic glycerol-3-phosphate dehydrogenase subunit A: site AATCATAAATAAGAC and GAATGTTTTCTTAAC and TTGTAAATCTTATTT and GAACATTTTGTAAAT and GCTCATAATTCGAAA and TTTTACCATTTAGCC, experimental (RegulonDB)
Operon starting at b1481
  - sra (b1480), ribosome-associated protein Sra: experimental (RegulonDB)
Operon starting at b0432
  - cyoD (b0429), cytochrome bo3 subunit 4: experimental (RegulonDB)
  - cyoB (b0431), cytochrome bo3 subunit 1: experimental (RegulonDB)
  - cyoA (b0432), cytochrome bo3 subunit 2: experimental (RegulonDB)
  - cyoC (b0430), cytochrome bo3 subunit 3: experimental (RegulonDB)
  - cyoE (b0428), heme O synthase: experimental (RegulonDB)
Operon starting at b0113
  - lpd (b0116), lipoamide dehydrogenase: site GTTTAAAAATTGTTA, experimental (RegulonDB)
- hns (b1237), DNA-binding transcriptional dual regulator H-NS: site GGTAATAATAGAGCC and GTTCTTTATTTTGTG and AGAAAAGACGCGGCA and TAAAACTTCCTGATT and TATTAGTTGTGTTTA and ATGAAAAGTAGAACA and GTAATCTCAAACTTA, experimental (RegulonDB)
Operon starting at b2234
  - nrdB (b2235), ribonucleoside-diphosphate reductase 1 subunit beta: experimental (RegulonDB)
  - yfaE (b2236), ferredoxin-like diferric-tyrosyl radical cofactor maintenance protein YfaE: experimental (RegulonDB)
  - nrdA (b2234), ribonucleoside-diphosphate reductase 1 subunit alpha: site GAATAGAAAACAACC and TAACAAATTTTTCTC and GACCACAACTGATAC and GATTAATAAGCCATC and GTTCAAGAAATCGCC, experimental (RegulonDB)
Operon starting at b3870
  - glnG (b3868), DNA-binding transcriptional dual regulator NtrC: experimental (RegulonDB)
  - glnA (b3870), glutamine synthetase: site GGCGTTATCATGCGC, experimental (RegulonDB)
  - glnL (b3869), protein histidine kinase NtrB: experimental (RegulonDB)
- adhE (b1241), fused acetaldehyde-CoA dehydrogenase and Fe-dependent alcohol dehydrogenasealdehyde/alcohol dehydrogenase AdhE: site GCATGTTTTGCACAA and TTATTTATGGCTAAC and TAACGAATGATAGCA, experimental (RegulonDB)
- proP (b4111), osmolyte:H(+) symporter ProP: site GTACATTCCTTAACC and GGTCATTAACTGCCC, experimental (RegulonDB)
Operon starting at b4034
  - malG (b4032), maltose ABC transporter membrane subunit MalG: experimental (RegulonDB)
  - malF (b4033), maltose ABC transporter membrane subunit MalF: experimental (RegulonDB)
  - malE (b4034), maltose ABC transporter periplasmic binding protein: site CTGTTTTTATTTTCATAAT and GCGCACATAAAATCGCCAC, experimental (RegulonDB)
- grcA (b2579), stress-induced alternate pyruvate formate-lyase subunit: site GTATATATACTCCTC and GTCTAAAAAATGAGC and GTGTGAAATTTTACC, experimental (RegulonDB)
- cspA (b3556), cold shock protein CspA: site GACCGTTTTCCAACC and GTTTGACGTACAGAC and GTTGATGGAATAGAC and GCACATTCCTTTAAC and GCACGCCATATCGCC, experimental (RegulonDB)
- flxA (b1566), PF14282 family protein FlxA: site GAAAACAATCTGAAC, experimental (RegulonDB)
- queA (b0405), tRNA preQ1(34) S-adenosylmethionine ribosyltransferase-isomerase: site GATTATATTCTATCC, experimental (RegulonDB)
Operon starting at b0032
  - carB (b0033), carbamoyl-phosphate synthetase large subunit: experimental (RegulonDB)
  - carA (b0032), carbamoyl-phosphate synthetase small subunit: site TCGTTTTTATTTCATGCAA and TAGATGATCTTTTTGTCGC and ATGCCTGTAAAACATGCAT, experimental (RegulonDB)
Operon starting at b2240
  - glpT (b2240), sn-glycerol 3-phosphate:phosphate antiporter: site GTCTTATTTATGATT and GTTAAGAAAACATTC and AAATAAGATTTACAA and ATTTACAAAATGTTC and TTTCGAATTATGAGC and GGCTAAATGGTAAAA, experimental (RegulonDB)
  - glpQ (b2239), glycerophosphoryl diester phosphodiesterase GlpQ: experimental (RegulonDB)
- trmA (b3965), tRNA m(5)U54 methyltransferase: site TGATGAATTCCTATT, experimental (RegulonDB)
- hupA (b4000), DNA-binding protein HU-alpha: site CGAAATGAGCGATGA and GTATAATTTTTCAGC and CTGTAGAGCAAGAAT and GTGCGAAGAACGCGA, experimental (RegulonDB)
Operon starting at b3846
  - fadB (b3846), multifunctional enoyl-CoA hydratase, 3-hydroxyacyl-CoA epimerase, Delta(3)-cis- Delta(2)-trans-enoyl-CoA isomerase, L-3-hydroxyacyl-CoA dehydrogenase: site TTGTGTTAAAAATATGCAA, experimental (RegulonDB)
  - fadA (b3845), 3-ketoacyl-CoA thiolase: experimental (RegulonDB)

Repressed targets (79):
- cspI (b1552), cold shock-like protein CspI: site GTACAAATAATAAAA and GATAAATTTGTAACA and GCATGATTAACCACC and AATAAAATTATAACA and GCTTTATTTATTAAT and ATTTATTAATAAAAC, experimental (RegulonDB)
Operon starting at b3723
  - bglG (b3723), transcriptional antiterminator BglG: site TGCAGAGAAAATAGC and TGATAAAAATATGAC, experimental (RegulonDB)
  - bglB (b3721), cryptic 6-phospho-beta-glucosidase B: experimental (RegulonDB)
  - bglF (b3722), cryptic beta-glucoside specific PTS enzyme II/BglG kinase/BglG phosphatase: experimental (RegulonDB)
Operon starting at b1797
  - yoaG (b1796), DUF1869 domain-containing protein YoaG: experimental (RegulonDB)
  - yeaR (b1797), DUF1971 domain-containing protein YeaR: site TTGCATTTTAAATAC and GTTACTTTTTAGCAC, experimental (RegulonDB)
Operon starting at b2508
  - guaA (b2507), GMP synthetase: experimental (RegulonDB)
  - guaB (b2508), inosine 5'-monophosphate dehydrogenase: site GTTAATAAATATTGC and GGCATTATACAGAGC and GGCAATATCTCGACC, experimental (RegulonDB)
Operon starting at b0972
  - hyaD (b0975), putative hydrogenase 1 maturation protease HyaD: experimental (RegulonDB)
  - hyaA (b0972), hydrogenase 1 small subunit: site GTGCAAAAGTTTCAC, experimental (RegulonDB)
  - hyaF (b0977), protein HyaF: experimental (RegulonDB)
  - hyaE (b0976), putative HyaA chaperone: experimental (RegulonDB)
  - hyaB (b0973), hydrogenase 1 large subunit: experimental (RegulonDB)
  - hyaC (b0974), hydrogenase 1 cytochrome b subunit: experimental (RegulonDB)
- gyrB (b3699), DNA gyrase subunit B: site GCGTCGCTTTTAAGC and GTCTATAACGTGTTC, experimental (RegulonDB)
Operon starting at b1493
  - gadC (b1492), L-glutamate:4-aminobutyrate antiporter: experimental (RegulonDB)
  - gadB (b1493), glutamate decarboxylase B: site ACTTGCTTCTTATCC and GTTTAAATAACAAAA and ATCGATAAAGTAAGC and GAATAATATTTTTTC, experimental (RegulonDB)
Operon starting at b0904
  - pflB (b0903), pyruvate formate-lyase: site GTGGATTTTTTATTT, experimental (RegulonDB)
Operon starting at b0811
  - glnQ (b0809), L-glutamine ABC transporter ATP binding subunit: experimental (RegulonDB)
- pyrD (b0945), dihydroorotate dehydrogenase, type 2: site GCACATAATACGCCC, experimental (RegulonDB)
Operon starting at b1000
  - cbpM (b0999), chaperone modulator CbpM: experimental (RegulonDB)
  - cbpA (b1000), curved DNA-binding protein: site GAACATATTTTAAAC, experimental (RegulonDB)
Operon starting at b1224
  - narJ (b1226), nitrate reductase 1 molybdenum cofactor assembly chaperone: experimental (RegulonDB)
  - narH (b1225), nitrate reductase A subunit beta: experimental (RegulonDB)
  - narI (b1227), nitrate reductase A subunit gamma: experimental (RegulonDB)
  - narG (b1224), nitrate reductase A subunit alpha: site GGCTGTTAATTATCC and ACTTTATTTTTCATC, experimental (RegulonDB)
- ptsG (b1101), glucose-specific PTS enzyme IIBC component: site GTAAAGTTCACCGCC and GGCACTGAATTATTT and GGTGAATAACCACGT and GTCAAAATGTGCAAC and GTGTAATAAATAAAG, experimental (RegulonDB); site GGCACTGAATTATTT and GTGTAATAAATAAAG, experimental (RegulonDB)
- narK (b1223), nitrate:nitrite antiporter NarK: site TCGTTTGATTTACATCAAA, experimental (RegulonDB)
Operon starting at b3365
  - nirB (b3365), nitrite reductase (NADH) large subunit: site GTCTATTTTTTGCAC and TAAGAAAATTTATAC and GAGGCAAAAATGAGC, experimental (RegulonDB)
  - nirC (b3367), nitrite transporter NirC: experimental (RegulonDB)
  - nirD (b3366), nitrite reductase (NADH) small subunit: experimental (RegulonDB)
  - cysG (b3368), siroheme synthase: experimental (RegulonDB)
Operon starting at b3566
  - xylH (b3568), xylose ABC transporter membrane subunit: experimental (RegulonDB)
  - xylG (b3567), xylose ABC transporter ATP binding subunit: experimental (RegulonDB)
  - xylR (b3569), DNA-binding transcriptional dual regulator XylR: experimental (RegulonDB)
  - xylF (b3566), xylose ABC transporter periplasmic binding protein: site TAAATCAAGAAATAAACCA and TCGGTCATAAATCAAGAAA and GTGATTGTTACTTATTAAA, experimental (RegulonDB)
- gltX (b2400), glutamate--tRNA ligase: site GCGCAATTTGTCAAC and GATCGCAAAACAGAC and GTCGTAAATTTAAGC, experimental (RegulonDB)
Operon starting at b3225
  - nanK (b3222), N-acetylmannosamine kinase: experimental (RegulonDB)
  - nanE (b3223), putative N-acetylmannosamine-6-phosphate 2-epimerase: experimental (RegulonDB)
  - nanA (b3225), N-acetylneuraminate lyase: site CAGATCAATTAAGCAACAC and AAGCTTATAATGCGATCTG and ATGCTTGTCTGATAAACGA, experimental (RegulonDB)
  - yhcH (b3221), N-acetylneuraminate anomerase: experimental (RegulonDB)
  - nanT (b3224), N-acetylneuraminate:H(+) symporter: experimental (RegulonDB)
- ansB (b2957), L-asparaginase 2: site GAATATATTTTGGAG and AACGAAGAATTAAAC, experimental (RegulonDB)
Operon starting at b4070
  - nrfE (b4074), putative cytochrome c-type biogenesis protein NrfE: experimental (RegulonDB)
  - nrfB (b4071), periplasmic nitrite reductase penta-heme c-type cytochrome: experimental (RegulonDB)
  - nrfF (b4075), putative formate-dependent nitrite reductase complex subunit NrfF: experimental (RegulonDB)
  - nrfG (b4076), putative formate-dependent nitrite reductase complex subunit NrfG: experimental (RegulonDB)
  - nrfC (b4072), putative menaquinol-cytochrome c reductase 4Fe-4S subunit: experimental (RegulonDB)
  - nrfA (b4070), cytochrome c552 nitrite reductase: site GTGTAACAAATAACC, experimental (RegulonDB)
  - nrfD (b4073), putative menaquinol-cytochrome c reductase subunit NrfD: experimental (RegulonDB)
Operon starting at b3231
  - rplM (b3231), 50S ribosomal subunit protein L13: site CGTTGGTGAACACCCAAACG, experimental (RegulonDB)
  - rpsI (b3230), 30S ribosomal subunit protein S9: experimental (RegulonDB)
Operon starting at b3260
  - dusB (b3260), tRNA-dihydrouridine synthase B: site GTGTAAATTTTAGTC and GAGTAATTATCGCAC and GCTCATTTTAAATGC and GGTCAAAGTTTGGCC and GCCGATTATTTACGC and GGTCATTTCTTAACT, experimental (RegulonDB)
  - fis (b3261), DNA-binding transcriptional dual regulator Fis: experimental (RegulonDB)
Operon starting at b4123
  - fumB (b4122), fumarase B: experimental (RegulonDB)
- gyrA (b2231), DNA gyrase subunit A: site TAAACCTATACGCTT, experimental (RegulonDB)
- dps (b0812), DNA protection during starvation protein: site GATTAAGTATAGCAC and GGCTATGTGTTCCGC, experimental (RegulonDB)
Operon starting at b4069
  - yjcH (b4068), DUF485 domain-containing inner membrane protein YjcH: experimental (RegulonDB)
  - actP (b4067), acetate/glycolate:cation symporter: experimental (RegulonDB)
  - acs (b4069), acetyl-CoA synthetase (AMP-forming): site GTGCAAATAAACGGC and GTTTAGTATTTGGGC and GGTTATTTGTTACAC, experimental (RegulonDB)
- osmY (b4376), osmotically inducible protein Y: site TCGATTGTCATTCTACCGA and GTGATCTATATTTAACAAA, experimental (RegulonDB)
- katE (b1732), catalase HPII: site GAGAGTTTTTTGACC, experimental (RegulonDB)
- osmE (b1739), osmotically-inducible lipoprotein OsmE: site GCGCTTTTTCAAGCC and GTTCATATTCCGTCC and ACGTTTTAACCACCA, experimental (RegulonDB)
Operon starting at b0894
  - dmsA (b0894), dimethyl sulfoxide reductase subunit A: site TCGAGTGAAAATCTACCTA and GAACAATAATTACTC and GCCTATATAGCGAAC, experimental (RegulonDB)
  - dmsB (b0895), dimethyl sulfoxide reductase subunit B: experimental (RegulonDB)
  - dmsC (b0896), dimethyl sulfoxide reductase subunit C: experimental (RegulonDB)
- hupB (b0440), DNA-binding protein HU-beta: site AAATGAACCGTCTGG and GAAGTTCTGACTCTG and CAAAATAGTGACCTC and ATTGATCGACAAGAT, experimental (RegulonDB)
- acnB (b0118), AcnB: site AGTTTAAATTTTGAC and GATTAACACCTCGTC and CCTTAACGATTCAGC, experimental (RegulonDB)
Operon starting at b3599
  - mtlA (b3599), mannitol-specific PTS enzyme IICBA component: site GGTCGTTTCCTCAGC, experimental (RegulonDB)
  - mtlR (b3601), transcriptional repressor MtlR: experimental (RegulonDB)
  - mtlD (b3600), mannitol-1-phosphate 5-dehydrogenase: experimental (RegulonDB)
- glcC (b2980), DNA-binding transcriptional dual regulator GlcC: site GTCTATCTCTTTAGC and GACCATTTTTTTTCC and GAATGAAAGATGAAC and GAACAGTTATTAAGC, experimental (RegulonDB)
- msrA (b4219), methionine sulfoxide reductase A: site TAGGTCTAAAGTAAAACAT and TAGTCTGCTTTTTAATCCA, experimental (RegulonDB)
- hlyE (b1182), hemolysin E: site TTACAACTATTAATA and TAATAAATTTTACTT and TGATAAATATCAAAC and TTCTATTTTTTAGCC and GAACGAAAAATCAGC, experimental (RegulonDB)
- crp (b3357), DNA-binding transcriptional dual regulator CRP: site GTACGCGTACTAACC and GTACTGCATGTATGC and TACTGCATGTATGCA and GGACGTCACATTACC and GACGTCACATTACCG and GTACAGTTGATAGCC and TACAGTTGATAGCCC, experimental (RegulonDB)
Operon starting at b1338
  - ogt (b1335), methylated-DNA--: site GAATAGTAAGTACCC, experimental (RegulonDB)
Operon starting at b3517
  - gadA (b3517), glutamate decarboxylase A: site CTTTTTATAATATAAACAT and AAGTAGGATTTATCCGCAA and ATGATAATATTAAAAACAG and CGTAATAAAAATCGCCCAA, experimental (RegulonDB)
  - gadX (b3516), DNA-binding transcriptional dual regulator GadX: experimental (RegulonDB)
- aldB (b3588), aldehyde dehydrogenase B: site GGCTAACAATTTGCC and GCGCGATAAATCGCC and GGCGAAATCTTCGCC and GGTAACAGCTTTACG and GTGGAAATGATGATT, experimental (RegulonDB)

Targets with both effects (2):
- topA (b1274), DNA topoisomerase I: site AGACAAATATACCAC and GAGCGCCTTACTGGC and GAAGGTTTATCAACG and TGCTAATAAAGTTGC and GATTTTATCAGGTAC and ACGCTTTCGTCAATC and GGTTGATATCCGCAG and GAGTCCATATCGGTA, experimental (RegulonDB); site AGACAAATATACCAC and GATTTTATCAGGTAC and ACGCTTTCGTCAATC and GCTTGACATTCGACC and CCTGAATTTTCGTGA and GAGCGCCTTACTGGC and TGCTAATAAAGTTGC and CGCCTGTAGGCCAAG, experimental (RegulonDB)
- ndh (b1109), NADH:quinone oxidoreductase II: site CTCAAATAATAAACA and CCTATCTTTTCAGCA, experimental (RegulonDB); site TGTTAATAACCATTA, experimental (RegulonDB)

Targets with no stated sign (1):
- patA (b3073), putrescine aminotransferase: site AAACCGTGCAAAATA, experimental (RegulonDB)
